TEAD3 (TEA domain family member 3)
Signalling relations curated in SPIKE. Organism: Homo sapiens.

Interacts with: TNIK (Y2H) [PMID 17145710]; WWTR1 (IP) [PMID 16189514]; CTBP2 (IP) [PMID 16189514, 16713569]; TAFAZZIN (Y2H) [PMID 16189514]